Malic Enzyme 1 (ME1) in the Biology of Cancer: It’s not Just Intermediary Metabolism
Malic Enzyme 1 (ME1) in the Biology of Cancer: It’s not Just Intermediary Metabolism. Frank A. Simmen, et al. J Mol Endocrinol. ;65(4):R77-R90. PMC7577320, F1

Central role of malic enzymes (ME) in normal and cancer cell metabolism. Malic enzymes located within cytoplasmic (ME1) and mitochondrial (ME2, ME3) compartments catalyze the oxidative decarboxylation of malate to pyruvate, while concomitantly storing reducing equivalents in the form of NADPH (ME1, ME2, ME3) or NADH (ME2). NADPH serves in multiple biochemical capacities such as in countering ROS (via glutathione and thioredoxin pathways), contributing to ROS signaling (via NOX/DUOX family members), and providing reductant capacity for the biosynthesis of fatty acids and cholesterol, among many other metabolic pathways (). Besides being a major source of cytosolic NADPH, ME1 participates in a pathway by which excess mitochondrial Acetyl-CoA is transferred to cytosol (in the form of citrate; via the pyruvate-malate cycle) for incorporation into cholesterol and fatty acids. ME1 also participates in the Warburg effect (aerobic glycolysis, secretion of lactate) that is characteristic of many cancer cells and tumors. Lactate may serve as a paracrine energy source for tumor cells. ACC, acetyl-CoA carboxylase; ACLY, ATP citrate lyase; FASN, fatty acid synthase; Glu, Glutamate; GLUTs, glucose transporters; LDH-A, lactate dehydrogenase A; MDH1, malate dehydrogenase 1.

Candidate Homo sapiens genes, from OCR of the figure and alias matching: LDHA, ACLY, FASN, ME2, ME3
Candidate Mus musculus genes, from OCR of the figure and alias matching: Ldha, Acly, Acc, Fasn, Me2, Me3
